Pathway figure: TAK-733 under an Ang II-induced signaling pathway in vascular remodeling
Paper: TAK-733 inhibits inflammatory neointimal formation by suppressing proliferation, migration, and inflammation in vitro and in vivo. Jun-Hee Park, et al. Exp Mol Med. 2018 Apr;50(4):37. PMC5938062, Fig. 6
Automatic matches of the figure's words to Homo sapiens gene names (unchecked): CCND1, ICAM1, VCAM1

Caption: Schematic diagram showing the role of TAK-733 under an Ang II-induced signaling pathway in vascular remodeling
